Drug: Nitrendipine (JP18/USAN/INN)
KEGG drug D00629
Also called: Baypress (TN)

Properties
  Formula: C18H20N2O6
  Exact mass: 360.1321
  Mol weight: 360.36

Efficacy
  Antihypertensive, Vasodilator, Calcium channel blocker

Targets
  CACNA1-L

Pathways of the targets
  Calcium signaling pathway (hsa04020)
  Cardiac muscle contraction (hsa04260)
  Adrenergic signaling in cardiomyocytes (hsa04261)
  Vascular smooth muscle contraction (hsa04270)

Metabolism
  Enzyme: CYP3A4

Class
  Cardiovascular agent
  DG01575  Calcium channel blocker
  DG01496  Calcium channel L type blocker
  DG03231  Antihypertensive
  DG01928  Dihydropyridine calcium channel blocker
  Metabolizing enzyme substrate
  DG01633  CYP3A/CYP3A4 substrate
  DG02913  CYP3A4 substrate

Classification
  Anatomical Therapeutic Chemical (ATC) classification > C CARDIOVASCULAR SYSTEM > C08 CALCIUM CHANNEL BLOCKERS > C08C SELECTIVE CALCIUM CHANNEL BLOCKERS WITH MAINLY VASCULAR EFFECTS > C08CA Dihydropyridine derivatives > C08CA08 Nitrendipine
  Therapeutic category of drugs in Japan > 2  Agents affecting individual organs > 21  Cardiovascular agents > 217  Vasodilators > 2171  Coronary dilators
  Drug groups > Cardiovascular agent > DG01575  Calcium channel blocker > DG01496  Calcium channel L type blocker
  Drug groups > Cardiovascular agent > DG03231  Antihypertensive > DG01928  Dihydropyridine calcium channel blocker
  Drug groups > Metabolizing enzyme substrate > DG01633  CYP3A/CYP3A4 substrate > DG02913  CYP3A4 substrate
  Drug classes > Cardiovascular agent > DG01928  Dihydropyridine calcium channel blocker
  Drug classes > Cardiovascular agent > DG03231  Antihypertensive
  Target-based classification of drugs > Ion channels > Voltage-gated ion channels > Calcium channels > CACNA1-L
  Drugs listed in the Japanese Pharmacopoeia > Chemicals
  Drug metabolizing enzymes and transporters [br08309.html] > Drug metabolizing enzymes

Comment
  Dihydropyridine derivative
  Same as: C07713
  Therapeutic category: 2171
  ATC code: C08CA08
  Product: D00629<JP>

Cross-references
  CAS: 39562-70-4
  PubChem: 7847695
  ChEBI: 7582
  LigandBox: D00629
  NIKKAJI: J16.451H
